15-O-deacetylcalonectrin (cpd34398) in ModelSEED biochemistry

formula C17H24O5, charge 0, mass 308.374; SMILES CC(=O)O[C@@H]1C[C@@]2(C)C3(CO3)[C@@H]1O[C@@H]1C=C(C)CC[C@@]12CO; InChIKey DFPPNUOWRKIOKO-VUIOFSRNSA-N

Synonyms: 15-deacetylcalonectrin; 15-decalonectrin; 15-desacetylcalonectrin

MetaCyc CPD-18410

Formed in:
- O2 + Reduced flavin + isotrichodermin <=> H2O + H+ + Flavin + 15-O-deacetylcalonectrin (rxn41739)
Consumed in:
- Acetyl-CoA + 15-O-deacetylcalonectrin <=> CoA + calonectrin (rxn44009)